Riboflavin biosynthesis in Streptococcus pneumoniae (strain Hungary19A-6)

Class: Cofactor biosynthesis

Sub-pathway: riboflavin from 2-hydroxy-3-oxobutyl phosphate and 5-amino-6-(D-ribitylamino)uracil
Step 1 of 2: 6,7-dimethyl-8-ribityllumazine synthase, gene ribH (SPH_0278), UniProt B1I8F3, EC 2.5.1.78
  (2S)-2-hydroxy-3-oxobutyl phosphate + 5-amino-6-(D-ribitylamino)uracil = 6,7-dimethyl-8-(1-D-ribityl)lumazine + phosphate + 2 H2O + H(+) [RHEA:26152]
  Evidence for the pathway: by sequence model
